Automatic matches of the figure's words to Homo sapiens gene names (unchecked): CFTR, RPTOR, GART, EIF4EBP1, RICTOR, AKT1, RPS6KB1, MTOR, ACLY, HDHD3

Caption: The chemical-protein and protein-protein interaction network of HDHD3 and the three main fatty acids of crocodile oil on the energy metabolic pathway in rat livers, as analyzed by STITCH v. 5.0.
Paper: The first study on the effect of crocodile oil from Crocodylus siamensis on hepatic mitochondrial function for energy homeostasis in rats. Kongphop Parunyakul, et al. Vet World. 2022 Apr;15(4):986-997. PMC9178561, F6
Pathway figure: First study on the effect of crocodile oil from Crocodylus siamensis on hepatic mitochondrial function for energy homeostasis in rats
